geranylgeranic acid
Homo sapiens, Comparative Toxicogenomics Database, MeSH C040155

Geranylgeranic acid results in increased expression of mRNA:
- BBC3 (PMID 24658405)

Geranylgeranic acid affects the localization of protein mutant form:
- TP53 (PMID 24658405)

Interactions in context:
- Ivermectin inhibits the reaction [geranylgeranic acid results in increased expression of BBC3 mRNA] (PMID 24658405)
- Ivermectin inhibits the reaction [geranylgeranic acid affects the localization of TP53 protein mutant form] (PMID 24658405)
- TP53 protein results in decreased susceptibility to geranylgeranic acid (PMID 24658405)

Effects on cell and tissue processes:
- geranylgeranic acid results in increased cell death, in Liver, Cell Line, Tumor (PMID 24658405)
- TP53 protein affects the reaction [geranylgeranic acid results in increased cell death], in Liver, Cell Line, Tumor (PMID 24658405)
